(Gal)4 (GlcNAc)6 (LFuc)1 (Man)3 (Neu5Ac)3
KEGG glycan G03851

[Properties]
- Mass: 3392.1
- Composition: (Gal)4 (GlcNAc)6 (LFuc)1 (Man)3 (Neu5Ac)3

[Cross-references]
- CCSD
- GlyTouCan: G31559RO
- JCGGDB: JCGG-STR010506
